A KEGG ortholog group

Pathways
- Plant-pathogen interaction (map04626)

Name of this ortholog: disease resistance protein RPS5
KEGG ortholog K13460
Symbol: RPS5

Genes in model organisms
- Arabidopsis thaliana (thale cress): RPS5

References
- Warren RF et al. A mutation within the leucine-rich repeat domain of the Arabidopsis disease resistance gene RPS5 partially suppresses multiple bacterial and downy mildew resistance genes. Plant Cell 10:1439-52 (1998) PMID:9724691
